Organism: Yersinia pseudotuberculosis serotype I (strain IP32953)

Sub-pathway: 1-deoxy-D-xylulose 5-phosphate from D-glyceraldehyde 3-phosphate and pyruvate
Step 1 of 1: 1-deoxy-D-xylulose-5-phosphate synthase, gene dxs (YPTB0939), UniProt Q66DV4, EC 2.2.1.7
  D-glyceraldehyde 3-phosphate + pyruvate + H(+) = 1-deoxy-D-xylulose 5-phosphate + CO2 [RHEA:12605]
  Cofactors: Mg(2+), thiamine diphosphate
  Function: Catalyzes the acyloin condensation reaction between C atoms 2 and 3 of pyruvate and glyceraldehyde 3-phosphate to yield 1-deoxy-D-xylulose-5-phosphate (DXP).
  Evidence for the pathway: by sequence model

Pathway: 1-deoxy-D-xylulose 5-phosphate biosynthesis (metabolic intermediate biosynthesis) in Yersinia pseudotuberculosis serotype I (strain IP32953).
